ERN2
Organism: Homo sapiens
Identifier: Q76MJ5
Protein name: Serine/threonine-protein kinase/endoribonuclease IRE2

Regulation collected from pathway and interaction resources:
- HSPA5 (Endoplasmic reticulum chaperone BiP) inhibits ERN2 [SPIKE; PMID 18624755]

Intercellular roles and location: intracellular, receptor, transmembrane